MNXR149829: reaction in the MetaNetX namespace

Reaction: S-adenosyl-L-homocysteine + H(+) + [Cytochrome c]-N(omega)-methylarginine = S-adenosyl-L-methionine + [Cytochrome c]-arginine
Mass and charge balanced.
Compounds:
- S-adenosyl-L-homocysteine (MNXM1102167; chebi:57856), C14H20N6O5S, charge 0, SMILES NC1=NC=NC2=C1N=CN2[C@@H]1O[C@H](CSCC[C@H]([NH3+])C(=O)[O-])[C@@H](O)[C@H]1O
- H(+) (MNXM1; mnx:PROTON), H, charge 1, SMILES [H+]
- [Cytochrome c]-N(omega)-methylarginine (MNXM727831; keggC:C15529), C8H15N5O2*2, charge 0, SMILES [*]NC(=O)[C@H](CCCNC(=N)NC)NC([*])=O
- S-adenosyl-L-methionine (MNXM1363767; chebi:59789), C15H23N6O5S, charge 1, SMILES C[S+](CC[C@H]([NH3+])C(=O)[O-])C[C@H]1O[C@@H](N2C=NC3=C2N=CN=C3N)[C@H](O)[C@@H]1O
- [Cytochrome c]-arginine (MNXM93051; keggC:C15528), C7H13N5O2*2, charge 0, SMILES [*]NC(=O)[C@H](CCCNC(=N)N)NC([*])=O

The same reaction in each source database:
- KEGG R07239: S-Adenosyl-L-methionine + [Cytochrome c]-arginine <=> S-Adenosyl-L-homocysteine + [Cytochrome c]-N(omega)-methylarginine
